MNXR117312: 3,3',5-triiodothyronamine 5-deiodinase

Reaction: iodide (MNXM1371248) + 3,3'-diiodothyronamine (MNXM6770) + Acceptor (MNXM8975) = a reduced two electron carrier (MNXM36) + 3,3',5-triiodothyronamine (MNXM8091)
Not balanced or not checked.

The same reaction in each source database:
- MetaCyc RXN-12045: 3,3',5-triiodothyronamine + a reduced two electron carrier => 3,3'-diiodothyronamine + an oxidized electron carrier + iodide + H+
- ModelSEED rxn22347 (3,3',5-triiodothyronamine 5-deiodinase; RXN-12045.c): 3,3',5-triiodothyronamine + Donor-H2 = H+ + I- + Acceptor + 3,3'-T2AM
- ModelSEED rxn22348 (3,3',5-triiodothyronamine 5-deiodinase; RXN-12045.e): 3,3',5-triiodothyronamine + Donor-H2 = H+ + I- + Acceptor + 3,3'-T2AM
